Caption: The SUMO modification pathway. On the first step of the process, the C-terminus reveals the Gly-Gly (G-G) residues for conjugation. Aos1 and Uba2 constitute the activating enzyme complex (E1). Ubc9 is the only known SUMO-conjugating enzyme (E2). E3 denotes SUMO ligases.
Paper: Role of Desumoylation in the Development of Prostate Cancer. Jinke Cheng, et al. Neoplasia. 2006 Aug;8(8):667-676. PMC1601940, F1
Pathway figure: SUMO modification pathway
